MNXR196485: reaction in the MetaNetX namespace

Reaction: a peptidoglycan pentapeptide + ditrans,octacis-undecaprenyldiphospho-N-acetyl-(N-acetylglucosaminyl)muramate = a lipid II + H2O
Not balanced or not checked.
EC numbers: 3.4.24.32 (beta-lytic metalloendopeptidase); 3.5.1.28 (N-acetylmuramoyl-L-alanine amidase)

The same reaction in each source database:
- MetaCyc 3.4.24.32-RXN: a lipid II + H2O => ditrans,octacis-undecaprenyldiphospho-N-acetyl-(N-acetylglucosaminyl)muramate + a peptidoglycan pentapeptide
